Involvement of CASP7 in apoptosis, its activation by initiator caspases (CASP8, CASP9 and CASP10) and regulation by XIAP and PAK2 (Human)
GO-CAM causal activity model. Organism: Homo sapiens.

Steps, upstream to downstream:
1. protein serine/threonine kinase activity, enabled by PAK2 [direct assay: PMID 21555521, PMID 27889207]
   input: CASP7 [PMID 21555521, PMID 27889207]
   occurs in: cytosol [PMID 8625410]
   part of: negative regulation of apoptotic process [PMID 21555521, PMID 27889207]
   directly negatively regulates (-) step 6 (CASP7 cysteine-type endopeptidase activity) [direct assay: PMID 27889207]; step 2 (CASP9 cysteine-type endopeptidase activity) [direct assay: PMID 27889207]

2. cysteine-type endopeptidase activity, enabled by CASP9 [direct assay: PMID 16352606, PMID 16916640]
   input: CASP7 [PMID 16352606, PMID 16916640]
   occurs in: cytosol [PMID 17167422]
   part of: protein maturation (part of positive regulation of execution phase of apoptosis) [PMID 16352606, PMID 16916640]
   directly positively regulates (+) step 6 (CASP7 cysteine-type endopeptidase activity)

3. cysteine-type endopeptidase activity, enabled by CASP8 [direct assay: PMID 16916640]
   input: CASP7 [PMID 16916640]
   occurs in: cytosol [PMID 17167422]
   part of: protein maturation (part of positive regulation of execution phase of apoptosis) [PMID 16916640]
   directly positively regulates (+) step 6 (CASP7 cysteine-type endopeptidase activity) [direct assay: PMID 16916640]

4. cysteine-type endopeptidase activity, enabled by CASP10 [direct assay: PMID 16916640]
   input: CASP7 [PMID 16916640]
   occurs in: cytosol
   part of: protein maturation (part of positive regulation of execution phase of apoptosis) [PMID 16916640]
   directly positively regulates (+) step 6 (CASP7 cysteine-type endopeptidase activity) [direct assay: PMID 16916640]

5. cysteine-type endopeptidase inhibitor activity, enabled by XIAP [direct assay: PMID 11257230, PMID 11257231, PMID 16916640]
   input: CASP7 [PMID 11257230, PMID 11257231, PMID 16916640]
   occurs in: cytosol
   part of: negative regulation of apoptotic process [PMID 11257230]
   directly negatively regulates (-) step 6 (CASP7 cysteine-type endopeptidase activity) [direct assay: PMID 11257230, PMID 11257231, PMID 16916640]

6. cysteine-type endopeptidase activity, enabled by CASP7 [direct assay: PMID 16916640]
   occurs in: cytosol [PMID 17167422]
   part of: execution phase of apoptosis [PMID 16916640]

Gene products: CASP10, CASP7, CASP8, CASP9, PAK2, XIAP